Pathway figure: Simplified extrinsic signaling pathway from TNF-R1, Fas, DR4, and DR5
Paper: Apoptosis-Inducing TNF Superfamily Ligands for Cancer Therapy. Olivia A. Diaz Arguello, et al. Cancers (Basel). 2021 Apr;13(7):1543. PMC8036978, F1
Candidate Homo sapiens genes, from OCR of the figure and alias matching: FAS, TRADD, TRAF2, BID, FADD
Candidate Mus musculus genes, from OCR of the figure and alias matching: Fasl, Fas, Tradd, Traf2, Bid, Fadd
